PHO81, Pho81p (Saccharomyces cerevisiae S288c)

Lipid-related gene in the LIPID MAPS Proteome Database (LMP007346). Gene ID 853148. UniProt P17442.

Synonyms: VAC6
Alternate names: Pho81p
Function: Inhibits the kinase activity of the cyclin-CDKs PHO80- PHO85 and PCL7-PHO85 under low-phosphate conditions. {ECO:0000269 PubMed:11069666, ECO:0000269 PubMed:7939631, ECO:0000269 PubMed:7957107}.
Ptm: Phosphorylated by the cyclin-CDK PHO80-PHO85. Phosphorylation mediates the formation of a stable interaction with the cyclin-CDK and is required for function as an active inhibitor of the complex under phosphate starvation conditions. {ECO:0000269 PubMed:15057567, ECO:0000269 PubMed:15127225, ECO:0000269 PubMed:18407956}.
Similarity: Contains 1 GP-PDE domain. {ECO:0000305}.
Similarity: Contains 1 SPX domain. {ECO:0000255 PROSITE- ProRule:PRU00714}.
Similarity: Contains 6 ANK repeats. {ECO:0000255 PROSITE- ProRule:PRU00023}.
Subcellular Location: Cytoplasm. Nucleus. Note=Localizes predominantly to the nucleus in both high- and low-phosphate conditions.
Subunit: Associates specifically with the PHO80-PHO85 and PCL7- PHO85 cyclin-CDK complexes, and much of this interaction is mediated through the PHO80 and PCL7 cyclin subunits. Interacts with the transcription factor PHO4. {ECO:0000269 PubMed:11069666, ECO:0000269 PubMed:7939631, ECO:0000269 PubMed:7957107}.
KEGG pathways: Cell cycle - yeast
GO function: cyclin-dependent protein serine/threonine kinase inhibitor activity (IMP); phosphoric diester hydrolase activity (IEA)
GO process: lipid metabolic process (IEA); negative regulation of protein serine/threonine kinase activity (IMP); phosphate-containing compound metabolic process (IMP)
GO component: cytoplasm (IEA); nucleus (IDA)
Domains: Ankyrin repeat; Ankyrin repeat-containing domain; PLC-like phosphodiesterase, TIM beta/alpha-barrel domain; SPX, N-terminal